Reaction: UDP (MNXM1102128) + H(+) (MNXM1) + Galactosyl-galactosyl-diacyl-glycerols (MNXM521770) = UDP-alpha-D-galactose (MNXM1104754) + D-Galactosyl-12-diacyl-glycerols (MNXM507473)
Mass and charge balanced.

The same reaction in each source database:
- ModelSEED: UDP-galactose + D-Galactosyl-12-diacyl-glycerols = UDP + Galactosyl-galactosyl-diacyl-glycerols
- ModelSEED: D-Galactosyl-12-diacyl-glycerols + UDP-D-galactopyranose = UDP + Galactosyl-galactosyl-diacyl-glycerols

Names: UDP-galactose-dependent digalactosyldiacylglycerol synthase; DGD1; DGD2; DGDG synthase (ambiguous); RXN-1225.c; UDP-galactose-dependent DGDG synthase; UDP-galactose:3-(beta-D-galactosyl)-1,2-diacyl-sn-glycerol 6-alpha-galactosyltransferase; UDP-galactose:MGDG galactosyltransferase; digalactosyldiacylglycerol synthase; RXN-1225.d
EC numbers: 2.4.1.241 (digalactosyldiacylglycerol synthase)
Source identifiers: ModelSEED rxn22687, ModelSEED rxn22708, ModelSEED rxn46854
MetaNetX MNXR176323
